Candidate Homo sapiens genes, from OCR of the figure and alias matching: SMO, AR, APC, CRKL, CRK, TRA, IL6, RARA, RAN, INS

Caption: Identifying myasthenia gravis (MG) risk genes regulated by drugs and miRNAs in the hsa05200 pathway. Orange represents the genes co-regulated by MG, MG risk miRNAs and drugs. Yellow represents the genes regulated by MG and MG risk miRNAs. Pink represents the genes regulated by MG risk miRNAs and drugs. Blue diamonds represent the drugs, whereas green triangles represent the miRNAs.
Paper: Construction of an miRNA-regulated drug-pathway network reveals drug repurposing candidates for myasthenia gravis. Yuze Cao, et al. Int J Mol Med. 2017 Feb;39(2):268-278. PMC5358695, Figure 3
Pathway figure: Identifying myasthenia gravis (MG) risk genes regulated by drugs and miRNAs in the hsa05200 pathway
